Organism: Methylomicrobium album (Methylobacter albus)

Sub-pathway: formate from formaldehyde (H(4)MPT route)
Step 3 of 5: Methenyltetrahydromethanopterin cyclohydrolase, gene mch, UniProt Q9RPW4, EC 3.5.4.27
  5,10-methenyl-5,6,7,8-tetrahydromethanopterin + H2O = N(5)-formyl-5,6,7,8-tetrahydromethanopterin + H(+) [RHEA:19053]
  Location: Cytoplasm

Pathway: formaldehyde degradation (one-carbon metabolism) in Methylomicrobium album (Methylobacter albus).
